Imam2013 - Metabolic network in Rhodobacter sphaeroides (iRsp1140) (BioModels MODEL1304240000): Glutathione metabolism
Organism: Cereibacter sphaeroides
9 reactions and 14 genes.

reaction | equation | compartment | EC | gene rule | PMID
Gamma-glutamyltransferase | Glutathione + H2O <-> Cys-Gly + L-Glutamate | cytosol | - | RSP_3272 or RSP_1499 | -
putative glutathione synthetase | ATP + L-Glutamate + L-Cysteine <-> ADP + Orthophosphate + gamma-L-Glutamyl-L-cysteine + H | cytosol | - | RSP_1005 | -
glutathione synthetase | ATP + gamma-L-Glutamyl-L-cysteine + Glycine <-> ADP + Orthophosphate + Glutathione + H | cytosol | - | RSP_1815 | -
NADPH-glutathione reductase | 2 Glutathione + NADP <-> Glutathionedisulfide + NADPH + H | cytosol | - | RSP_0358 | -
putative glutathione peroxidase | H2O2 + 2 Glutathione -> Glutathionedisulfide + 2 H2O | cytosol | - | RSP_2389 | -
RX:glutathione R-transferase | RX + Glutathione <-> Halide + R-S-Glutathione | cytosol | - | RSP_0897 or RSP_1144 or RSP_3110 or RSP_3111 or RSP_3377 | -
(5-Glutamyl)-peptide:amino-acid 5-glutamyltransferase | R-S-Glutathione + H2O <-> R-S-Cysteinylglycine + L-Glutamate | cytosol | - | RSP_3272 or RSP_1499 | -
RXN1824 | R-S-Cysteinylglycine + H2O <-> S-Substituted L-cysteine + Glycine | cytosol | - | RSP_1982 or RSP_1379 or RSP_2899 | -
L-cysteinylglycine dipeptidase | Cys-Gly + H2O -> L-Cysteine + Glycine | cytosol | - | RSP_1982 or RSP_1379 or RSP_2899 | -

Genes: RSP_3272, RSP_1499, RSP_1005, RSP_1815, RSP_0358, RSP_2389, RSP_1982, RSP_1379, RSP_2899, RSP_0897, RSP_1144, RSP_3110, RSP_3111, RSP_3377